Relations of Homo sapiens Adrenochrome in Recon X, through Pathway Commons
Pathway Commons derived these pairs by rule from the database's reactions. Any PMIDs belong to those reactions, and may not test the pair.

Adrenochrome is produced from Adrenochrome o-semiquinone [PMID 9164836]; adrenaline.
Adrenochrome is used to produce Adrenochrome o-semiquinone [PMID 9164836].
Adrenochrome reacts with glutathionate(1-) [PMID 9038184, 9164836].